Protoheme biosynthesis in Porphyromonas gingivalis (strain ATCC BAA-308 / W83)

Class: Porphyrin-containing compound metabolism

Sub-pathway: protoheme from protoporphyrin-IX
Step 1 of 1: Ferrochelatase, gene hemH (PG_0127), UniProt Q7MXP4, EC 4.98.1.1
  heme b + 2 H(+) = protoporphyrin IX + Fe(2+) [RHEA:22584]
  Location: Cytoplasm
  Evidence for the pathway: by sequence model
